Amoebiasis (SBML model, repository biomodels-net/path2models)

Organism: Homo sapiens
Annotated as: KEGG hsa05146

Model of “Amoebiasis” in “Homo sapiens (human)”
Entamoeba histolytica, an extracellular protozoan parasite is a human pathogen that invades the intestinal epithelium. Infection occurs on ingestion of contaminated water and food. The pathogenesis of amoebiasis begins with parasite attachment and disruption of the intestinal mucus layer, followed by apoptosis of host epithelial cells. Intestinal tissue destruction causes severe dysentery and ulcerations in amoebic colitis. Several amoebic proteins such as lectins, cysteine proteineases, and amoebapores are associated with the invasion process. The parasite can cause extraintestinal infection like amoebic liver abscess by evading immune response.
Original Entry
KGML comment: “Creation date: Oct 19, 2010 14:17:07 +0900 (JST)”
KGML version was: 0.71

Compartments: Amoebiasis (size 1)

Species
- IL1B: symbol qual_IL1B; KEGG hsa:3553; GeneID 3553; OMIM:147720; Ensembl ENSG00000125538; UniProt P01584 IL1B; hgnc HGNC:5992. Original Kegg Entry Description for “IL1B, IL-1, IL1-BETA, IL1F2”: interleukin 1, beta
- MUC2: symbol qual_MUC2; KEGG hsa:4583; GeneID 4583; OMIM:158370; Ensembl ENSG00000198788; UniProt Q02817 MUC2; hgnc HGNC:7512. Original Kegg Entry Description for “MUC2, MLP, MUC-2, SMUC”: mucin 2, oligomeric mucus/gel-forming
- FN1: symbol qual_FN1; KEGG hsa:2335; GeneID 2335; OMIM:135600; Ensembl ENSG00000115414; UniProt P02751 FN1; UniProt Q6MZF4; UniProt Q6N084; UniProt E9PG29 FN1. Original Kegg Entry Description for “FN1, CIG, DKFZp686F10164, DKFZp686H0342, DKFZp686I1370, DKFZp686O13149, ED-B, FINC, FN, FNZ, GFND, GFND2, LETS, MSF”: fibronectin 1
- LAM: symbol qual_LAM; KEGG hsa:10319; KEGG hsa:22798; KEGG hsa:284217; KEGG hsa:3908; KEGG hsa:3909; KEGG hsa:3910; KEGG hsa:3911; KEGG hsa:3912. Original Kegg Entry Description for “LAMC3, DKFZp434E202, OCCM”: laminin, gamma 3 Description for “LAMB4”: laminin, beta 4 Description for “LAMA1, LAMA, S-LAM-alpha”: laminin, alpha 1 Description for “LAMA2, LAMM”: laminin, alpha 2 Description for “LAMA3, BM600, E170, LAMNA, LOCS, lama3a”: laminin, alpha 3 Description for “LAMA4, DKFZp686D23145, LAMA3, LAMA4*-1”: laminin, alpha 4 Description for “LAMA5, KIAA1907”: laminin, alpha 5 Description for “LAMB1, CLM, MGC142015”: laminin, beta 1 Description for “LAMB2, LAMS, NPHS5”: laminin, beta 2 (laminin S) Description for “LAMB3, BM600-125KDA, FLJ9
- RELA: symbol qual_RELA; KEGG hsa:4790; KEGG hsa:5970; GeneID 4790; GeneID 5970; OMIM:164011; OMIM:164014; Ensembl ENSG00000109320; Ensembl ENSG00000173039. Original Kegg Entry Description for “NFKB1, DKFZp686C01211, EBP-1, KBF1, MGC54151, NF-kappa-B, NF-kappaB, NFKB-p105, NFKB-p50, NFkappaB, p105, p50”: nuclear factor of kappa light polypeptide gene enhancer in B-cells 1 Description for “RELA, MGC131774, NFKB3, p65”: v-rel reticuloendotheliosis viral oncogene homolog A (avian)
- IL8: symbol qual_IL8; KEGG hsa:3576; GeneID 3576; OMIM:146930; Ensembl ENSG00000169429; UniProt P10145 CXCL8; hgnc HGNC:6025. Original Kegg Entry Description for “IL8, CXCL8, GCP-1, GCP1, LECT, LUCT, LYNAP, MDNCF, MONAP, NAF, NAP-1, NAP1”: interleukin 8
- IL6: symbol qual_IL6; KEGG hsa:3569; GeneID 3569; OMIM:147620; Ensembl ENSG00000136244; UniProt P05231 IL6; UniProt B4DVM1; UniProt Q75MH2; hgnc HGNC:6018. Original Kegg Entry Description for “IL6, BSF2, HGF, HSF, IFNB2, IL-6”: interleukin 6 (interferon, beta 2)
- CASP3: symbol qual_CASP3; KEGG hsa:836; GeneID 836; OMIM:600636; Ensembl ENSG00000164305; UniProt P42574 CASP3; hgnc HGNC:1504; EC 3.4.22.56. Original Kegg Entry Description for “CASP3, CPP32, CPP32B, SCA-1”: caspase 3, apoptosis-related cysteine peptidase
- Ca2+: symbol qual_Ca2; KEGG C00076; CHEBI:29108. Original Kegg Entry Calcium ion All given names: Calcium cation Ca2+ Calcium(2+) Calcium ion Formula: Ca
- CXCL1: symbol qual_CXCL1; KEGG hsa:2919; GeneID 2919; OMIM:155730; Ensembl ENSG00000163739; UniProt P09341 CXCL1; hgnc HGNC:4602. Original Kegg Entry Description for “CXCL1, FSP, GRO1, GROa, MGSA, MGSA-a, NAP-3, SCYB1”: chemokine (C-X-C motif) ligand 1 (melanoma growth stimulating activity, alpha)
- CSF2: symbol qual_CSF2; KEGG hsa:1437; GeneID 1437; OMIM:138960; Ensembl ENSG00000164400; UniProt P04141 CSF2; hgnc HGNC:2434. Original Kegg Entry Description for “CSF2, GMCSF, MGC131935, MGC138897”: colony stimulating factor 2 (granulocyte-macrophage)
- IL1R: symbol qual_IL1R; KEGG hsa:3554; KEGG hsa:7850; GeneID 3554; GeneID 7850; OMIM:147810; OMIM:147811; Ensembl ENSG00000115594; Ensembl ENSG00000115590. Original Kegg Entry Description for “IL1R1, CD121A, D2S1473, IL-1R-alpha, IL1R, IL1RA, P80”: interleukin 1 receptor, type I Description for “IL1R2, CD121b, IL1RB, MGC47725”: interleukin 1 receptor, type II
- Toll-like receptor signaling pathway: symbol qual_Tolllike_receptor_signaling_pathway; KEGG hsa04620. Original Kegg Entry Toll-like receptor signaling pathway - Homo sapiens (human)
- TNF: symbol qual_TNF; KEGG hsa:7124; GeneID 7124; OMIM:191160; Ensembl ENSG00000232810; UniProt P01375 TNF; UniProt C1K3N5; UniProt Q5STB3; hgnc HGNC:11892. Original Kegg Entry Description for “TNF, DIF, TNF-alpha, TNFA, TNFSF2”: tumor necrosis factor
- NOS2: symbol qual_NOS2; KEGG hsa:4843; GeneID 4843; OMIM:163730; Ensembl ENSG00000007171; UniProt P35228 NOS2; hgnc HGNC:7873; EC 1.14.13.39. Original Kegg Entry Description for “NOS2, HEP-NOS, INOS, NOS, NOS2A”: nitric oxide synthase 2, inducible
- TLR: symbol qual_TLR; KEGG hsa:7097; KEGG hsa:7099; GeneID 7097; GeneID 7099; OMIM:603028; OMIM:603030; Ensembl ENSG00000136869; UniProt O60603 TLR2. Original Kegg Entry Description for “TLR2, CD282, TIL4”: toll-like receptor 2 Description for “TLR4, ARMD10, CD284, TOLL, hToll”: toll-like receptor 4
- Intestinal immune network for IgA production: symbol qual_Intestinal_immune_network_for_IgA_production; KEGG hsa04672; GO:0002387. Original Kegg Entry Intestinal immune network for IgA production - Homo sapiens (human)
- IL12: symbol qual_IL12; KEGG hsa:3592; KEGG hsa:3593; GeneID 3592; GeneID 3593; OMIM:161560; OMIM:161561; Ensembl ENSG00000168811; Ensembl ENSG00000113302. Original Kegg Entry Description for “IL12A, CLMF, IL-12A, NFSK, NKSF1, P35”: interleukin 12A (natural killer cell stimulatory factor 1, cytotoxic lymphocyte maturation factor 1, p35) Description for “IL12B, CLMF, CLMF2, IL-12B, NKSF, NKSF2”: interleukin 12B (natural killer cell stimulatory factor 2, cytotoxic lymphocyte maturation factor 2, p40)
- Apoptosis: symbol qual_Apoptosis; KEGG hsa04210; GO:0006915. Original Kegg Entry Apoptosis - Homo sapiens (human)
- RAB: symbol qual_RAB; KEGG hsa:338382; KEGG hsa:5868; KEGG hsa:5869; KEGG hsa:5878; KEGG hsa:7879; GeneID 338382; GeneID 5868; GeneID 5869. Original Kegg Entry Description for “RAB7B, MGC16212, MGC9726, RAB7”: RAB7B, member RAS oncogene family Description for “RAB5A, RAB5”: RAB5A, member RAS oncogene family Description for “RAB5B”: RAB5B, member RAS oncogene family Description for “RAB5C, L1880, MGC117217, MGC138857, RAB5CL, RAB5L, RABL”: RAB5C, member RAS oncogene family Description for “RAB7A, FLJ20819, PRO2706, RAB7”: RAB7A, member RAS oncogene family
- Endocytosis: symbol qual_Endocytosis; KEGG hsa04144; GO:0006897. Original Kegg Entry Endocytosis - Homo sapiens (human)
- HSPB1: symbol qual_HSPB1; KEGG hsa:3315; GeneID 3315; OMIM:602195; Ensembl ENSG00000106211; UniProt P04792 HSPB1; hgnc HGNC:5246. Original Kegg Entry Description for “HSPB1, CMT2F, DKFZp586P1322, HMN2B, HS.76067, HSP27, HSP28, Hsp25, SRP27”: heat shock 27kDa protein 1
- TLR2: symbol qual_TLR2; KEGG hsa:7097; GeneID 7097; OMIM:603028; UniProt O60603 TLR2; UniProt B3KWR9; UniProt D1CS45 TLR2; hgnc HGNC:11848. Original Kegg Entry Description for “TLR2, CD282, TIL4”: toll-like receptor 2
- CD1D: symbol qual_CD1D; KEGG hsa:912; GeneID 912; OMIM:188410; Ensembl ENSG00000158473; UniProt P15813 CD1D; hgnc HGNC:1637. Original Kegg Entry Description for “CD1D, CD1A, MGC34622, R3”: CD1d molecule
- CD14: symbol qual_CD14; KEGG hsa:929; GeneID 929; OMIM:158120; Ensembl ENSG00000170458; UniProt P08571 CD14; hgnc HGNC:1628. Original Kegg Entry Description for “CD14”: CD14 molecule
- PIK3: symbol qual_PIK3; KEGG hsa:23533; KEGG hsa:5290; KEGG hsa:5291; KEGG hsa:5293; KEGG hsa:5294; KEGG hsa:5295; KEGG hsa:5296; KEGG hsa:8503. Original Kegg Entry Description for “PIK3R5, F730038I15Rik, FLJ26116, FOAP-2, P101-PI3K, p101”: phosphoinositide-3-kinase, regulatory subunit 5 Description for “PIK3CA, MGC142161, MGC142163, PI3K, p110-alpha”: phosphoinositide-3-kinase, catalytic, alpha polypeptide Description for “PIK3CB, DKFZp779K1237, MGC133043, P110BETA, PI3K, PI3KBETA, PIK3C1”: phosphoinositide-3-kinase, catalytic, beta polypeptide (EC:2.7.1.153) Description for “PIK3CD, P110DELTA, PI3K, p110D”: phosphoinositide-3-kinase, catalytic, delta polypeptide (EC:2.7.1.153) Description for “PIK3CG, PI3CG, PI3K, PI3Kgamma, PIK3”: p
- Antigen processing and presentation: symbol qual_Antigen_processing_and_presentation; KEGG hsa04612; GO:0019885; GO:0019886; GO:0042591. Original Kegg Entry Antigen processing and presentation - Homo sapiens (human)
- IFNG: symbol qual_IFNG; KEGG hsa:3458; GeneID 3458; OMIM:147570; Ensembl ENSG00000111537; UniProt P01579 IFNG; hgnc HGNC:5438. Original Kegg Entry Description for “IFNG, IFG, IFI”: interferon, gamma
- ITG: symbol qual_ITG; KEGG hsa:3684; KEGG hsa:3689; GeneID 3684; GeneID 3689; OMIM:120980; OMIM:600065; Ensembl ENSG00000169896; Ensembl ENSG00000160255. Original Kegg Entry Description for “ITGAM, CD11B, CR3A, MAC-1, MAC1A, MGC117044, MO1A, SLEB6”: integrin, alpha M (complement component 3 receptor 3 subunit) Description for “ITGB2, CD18, LAD, LCAMB, LFA-1, MAC-1, MF17, MFI7”: integrin, beta 2 (complement component 3 receptor 3 and 4 subunit)
- H2O2: symbol qual_H2O2; KEGG C00027; CHEBI:16240. Original Kegg Entry Oxydol All given names: Hydrogen peroxide H2O2 Oxydol Formula: H2O2
- ARG: symbol qual_ARG; KEGG hsa:383; KEGG hsa:384; GeneID 383; GeneID 384; OMIM:608313; OMIM:107830; Ensembl ENSG00000118520; Ensembl ENSG00000081181. Original Kegg Entry Description for “ARG1”: arginase, liver Description for “ARG2”: arginase, type II (EC:3.5.3.1)
- Arachidonate: symbol qual_Arachidonate; KEGG C00219; CHEBI:15843. Original Kegg Entry cis-5,8,11,14-Eicosatetraenoic acid All given names: (5Z,8Z,11Z,14Z)-Icosatetraenoic acid Arachidonate Arachidonic acid cis-5,8,11,14-Eicosatetraenoic acid Formula: C20H32O2
- PGE2: symbol qual_PGE2; KEGG C00584; CHEBI:15551. Original Kegg Entry PGE2 All given names: Prostaglandin E2 (5Z,13E)-(15S)-11alpha,15-Dihydroxy-9-oxoprosta-5,13-dienoate (5Z,13E)-(15S)-11alpha,15-Dihydroxy-9-oxoprost-13-enoate Dinoprostone PGE2 Formula: C20H32O5
- C8A: symbol qual_C8A; KEGG hsa:731; KEGG hsa:732; KEGG hsa:733; GeneID 731; GeneID 732; GeneID 733; OMIM:120950; OMIM:120960. Original Kegg Entry Description for “C8A”: complement component 8, alpha polypeptide Description for “C8B, MGC163447”: complement component 8, beta polypeptide Description for “C8G, C8C, MGC142186”: complement component 8, gamma polypeptide
- C9: symbol qual_C9; KEGG hsa:735; GeneID 735; OMIM:120940; Ensembl ENSG00000113600; UniProt P02748 C9; hgnc HGNC:1358. Original Kegg Entry Description for “C9”: complement component 9
- Complement and coagulation cascades: symbol qual_Complement_and_coagulation_cascades; KEGG hsa04610. Original Kegg Entry Complement and coagulation cascades - Homo sapiens (human)
- GNA: symbol qual_GNA; KEGG hsa:2774; KEGG hsa:2778; GeneID 2774; GeneID 2778; OMIM:139312; OMIM:139320; Ensembl ENSG00000141404; Ensembl ENSG00000087460. Original Kegg Entry Description for “GNAL”: guanine nucleotide binding protein (G protein), alpha activating activity polypeptide, olfactory type Description for “GNAS, AHO, C20orf45, GNAS1, GPSA, GSA, GSP, MGC33735, NESP, PHP1A, PHP1B, PHP1C, POH”: GNAS complex locus
- GNA: symbol qual_GNA_1; KEGG hsa:2767; KEGG hsa:2769; KEGG hsa:2776; KEGG hsa:9630; GeneID 2767; GeneID 2769; GeneID 2776; GeneID 9630. Original Kegg Entry Description for “GNA11, GNA-11”: guanine nucleotide binding protein (G protein), alpha 11 (Gq class) Description for “GNA15, GNA16”: guanine nucleotide binding protein (G protein), alpha 15 (Gq class) Description for “GNAQ, G-ALPHA-q, GAQ”: guanine nucleotide binding protein (G protein), q polypeptide Description for “GNA14”: guanine nucleotide binding protein (G protein), alpha 14
- PRKC: symbol qual_PRKC; KEGG hsa:5578; KEGG hsa:5579; KEGG hsa:5582; GeneID 5578; GeneID 5579; GeneID 5582; OMIM:176960; OMIM:176970. Original Kegg Entry Description for “PRKCA, AAG6, MGC129900, MGC129901, PKC-alpha, PKCA, PRKACA”: protein kinase C, alpha Description for “PRKCB, MGC41878, PKC-beta, PKCB, PRKCB1, PRKCB2”: protein kinase C, beta Description for “PRKCG, MGC57564, PKC-gamma, PKCC, PKCG, SCA14”: protein kinase C, gamma (EC:2.7.11.13)
- ADCY1: symbol qual_ADCY1; KEGG hsa:107; GeneID 107; OMIM:103072; Ensembl ENSG00000164742; UniProt Q08828 ADCY1; UniProt Q59FG4; UniProt Q8NFM5; hgnc HGNC:232. Original Kegg Entry Description for “ADCY1, AC1”: adenylate cyclase 1 (brain) (EC:4.6.1.1)
- PLCB: symbol qual_PLCB; KEGG hsa:23236; KEGG hsa:5330; KEGG hsa:5331; KEGG hsa:5332; GeneID 23236; GeneID 5330; GeneID 5331; GeneID 5332. Original Kegg Entry Description for “PLCB1, EIEE12, FLJ45792, PI-PLC, PLC-154, PLC-I, PLC154, PLCB1A, PLCB1B”: phospholipase C, beta 1 (phosphoinositide-specific) (EC:3.1.4.11) Description for “PLCB2, FLJ38135”: phospholipase C, beta 2 (EC:3.1.4.11) Description for “PLCB3, FLJ37084”: phospholipase C, beta 3 (phosphatidylinositol-specific) (EC:3.1.4.11) Description for “PLCB4, FLJ16169, PI-PLC”: phospholipase C, beta 4 (EC:3.1.4.11)
- cAMP: symbol qual_cAMP; KEGG C00575; CHEBI:17489. Original Kegg Entry cAMP All given names: 3',5'-Cyclic AMP Cyclic adenylic acid Cyclic AMP Adenosine 3',5'-phosphate Adenosine 3',5'-cyclic phosphate cAMP Formula: C10H12N5O6P
- Ins(1,4,5)P3: symbol qual_Ins145P3; KEGG C01245; CHEBI:16595. Original Kegg Entry Ins(1,4,5)P3 All given names: D-myo-Inositol 1,4,5-trisphosphate 1D-myo-Inositol 1,4,5-trisphosphate Inositol 1,4,5-trisphosphate Ins(1,4,5)P3 Formula: C6H15O15P3
- PRK: symbol qual_PRK; KEGG hsa:5566; KEGG hsa:5567; KEGG hsa:5568; KEGG hsa:5613; GeneID 5566; GeneID 5567; GeneID 5568; GeneID 5613. Original Kegg Entry Description for “PRKACA, MGC102831, MGC48865, PKACA”: protein kinase, cAMP-dependent, catalytic, alpha (EC:2.7.11.11) Description for “PRKACB, DKFZp781I2452, MGC41879, MGC9320, PKACB”: protein kinase, cAMP-dependent, catalytic, beta (EC:2.7.11.11) Description for “PRKACG, KAPG, PKACg”: protein kinase, cAMP-dependent, catalytic, gamma (EC:2.7.11.11) Description for “PRKX, PKX1”: protein kinase, X-linked (EC:2.7.11.1)
- IL10: symbol qual_IL10; KEGG hsa:3586; GeneID 3586; OMIM:124092; Ensembl ENSG00000136634; UniProt P22301 IL10; UniProt Q6FGW4; hgnc HGNC:5962. Original Kegg Entry Description for “IL10, CSIF, IL-10, IL10A, MGC126450, MGC126451, TGIF”: interleukin 10
- TGFB: symbol qual_TGFB; KEGG hsa:7040; KEGG hsa:7042; KEGG hsa:7043; GeneID 7040; GeneID 7042; GeneID 7043; OMIM:190180; OMIM:190220. Original Kegg Entry Description for “TGFB1, CED, DPD1, LAP, TGFB, TGFbeta”: transforming growth factor, beta 1 Description for “TGFB2, MGC116892, TGF-beta2”: transforming growth factor, beta 2 Description for “TGFB3, ARVD, FLJ16571, TGF-beta3”: transforming growth factor, beta 3
- Arachidonic acid metabolism: symbol qual_Arachidonic_acid_metabolism; KEGG hsa00590; GO:0019369. Original Kegg Entry Arachidonic acid metabolism - Homo sapiens (human)
- COL: symbol qual_COL; KEGG hsa:1277; KEGG hsa:1278; KEGG hsa:1280; KEGG hsa:1281; KEGG hsa:1282; KEGG hsa:1284; KEGG hsa:1286; KEGG hsa:1287. Original Kegg Entry Description for “COL1A1, OI4”: collagen, type I, alpha 1 Description for “COL1A2, OI4”: collagen, type I, alpha 2 Description for “COL2A1, ANFH, AOM, COL11A3, MGC131516, SEDC”: collagen, type II, alpha 1 Description for “COL3A1, EDS4A, FLJ34534”: collagen, type III, alpha 1 Description for “COL4A1, arresten”: collagen, type IV, alpha 1 Description for “COL4A2, DKFZp686I14213, FLJ22259”: collagen, type IV, alpha 2 Description for “COL4A4, CA44”: collagen, type IV, alpha 4 Description for “COL4A5, ASLN, ATS, CA54, MGC167109, MGC42377”: collagen, type IV, alpha 5 Description f
- Phosphatidylserine: symbol qual_Phosphatidylserine; KEGG C02737; CHEBI:11750. Original Kegg Entry L-1-Phosphatidylserine All given names: Phosphatidylserine Phosphatidyl-L-serine 1,2-Diacyl-sn-glycerol 3-phospho-L-serine 3-O-sn-Phosphatidyl-L-serine O3-Phosphatidyl-L-serine L-1-Phosphatidylserine Formula: C8H12NO10PR2
- Regulation of actin cytoskeleton: symbol qual_Regulation_of_actin_cytoskeleton; KEGG hsa04810; GO:0030036. Original Kegg Entry Regulation of actin cytoskeleton - Homo sapiens (human)
- VCL: symbol qual_VCL; KEGG hsa:7414; GeneID 7414; OMIM:193065; Ensembl ENSG00000035403; UniProt P18206 VCL; UniProt B3KXA2; hgnc HGNC:12665. Original Kegg Entry Description for “VCL, CMD1W, CMH15, MVCL”: vinculin
- ACTN: symbol qual_ACTN; KEGG hsa:81; KEGG hsa:87; KEGG hsa:88; KEGG hsa:89; GeneID 81; GeneID 87; GeneID 88; GeneID 89. Original Kegg Entry Description for “ACTN4, ACTININ-4, DKFZp686K23158, FSGS, FSGS1”: actinin, alpha 4 Description for “ACTN1, FLJ40884, FLJ54432”: actinin, alpha 1 Description for “ACTN2, CMD1AA”: actinin, alpha 2 Description for “ACTN3, MGC117002, MGC117005”: actinin, alpha 3
- PTK2: symbol qual_PTK2; KEGG hsa:5747; GeneID 5747; OMIM:600758; Ensembl ENSG00000169398; UniProt Q05397 PTK2; UniProt B4E2N6 PTK2; UniProt Q59GM6; UniProt Q658W2. Original Kegg Entry Description for “PTK2, FADK, FAK, FAK1, FRNK, PPP1R71, pp125FAK”: PTK2 protein tyrosine kinase 2
- GalNAc: symbol qual_GalNAc; KEGG C01074; CHEBI:28800. Original Kegg Entry GalNAc All given names: N-Acetylgalactosamine N-Acetylchondrosamine 2-Acetamido-2-deoxygalactose GalNAc
- Gelatin: symbol qual_Gelatin; KEGG C01498. Original Kegg Entry Gelatin All given names: Gelatine Gelatin
- NO: symbol qual_NO; KEGG C00533; CHEBI:16480. Original Kegg Entry Nitrogen monoxide All given names: Nitric oxide NO Nitrogen monoxide Formula: NO
- L-Arg: symbol qual_LArg; KEGG C00062; CHEBI:16467. Original Kegg Entry L-Arg All given names: L-Arginine (S)-2-Amino-5-guanidinovaleric acid L-Arg Formula: C6H14N4O2
- CTSG: symbol qual_CTSG; KEGG hsa:1511; GeneID 1511; OMIM:116830; Ensembl ENSG00000100448; UniProt P08311 CTSG; hgnc HGNC:2532; EC 3.4.21.20. Original Kegg Entry Description for “CTSG, CATG, CG, MGC23078”: cathepsin G (EC:3.4.21.20)
- SERPINB: symbol qual_SERPINB; KEGG hsa:1992; KEGG hsa:5055; KEGG hsa:5269; KEGG hsa:5272; KEGG hsa:5273; KEGG hsa:5275; KEGG hsa:6317; KEGG hsa:6318. Original Kegg Entry Description for “SERPINB1, EI, ELANH2, LEI, M/NEI, MNEI, PI2”: serpin peptidase inhibitor, clade B (ovalbumin), member 1 Description for “SERPINB2, HsT1201, PAI, PAI-2, PAI2, PLANH2”: serpin peptidase inhibitor, clade B (ovalbumin), member 2 Description for “SERPINB6, CAP, DFNB91, DKFZp686I04222, MGC111370, MSTP057, PI6, PTI, SPI3”: serpin peptidase inhibitor, clade B (ovalbumin), member 6 Description for “SERPINB9, CAP-3, CAP3, PI9”: serpin peptidase inhibitor, clade B (ovalbumin), member 9 Description for “SERPINB10, PI-10, PI10”: serpin peptidase inhibitor, clade B (oval
- Diglyceride: symbol qual_Diglyceride; KEGG C00165; CHEBI:18035. Original Kegg Entry Diglyceride All given names: Diacylglycerol Diglyceride Formula: C5H6O5R2
- Focal adhesion: symbol qual_Focal_adhesion; KEGG hsa04510; GO:0005925. Original Kegg Entry Focal adhesion - Homo sapiens (human)
- Arginine and proline metabolism: symbol qual_Arginine_and_proline_metabolism; KEGG hsa00330; GO:0006525; GO:0006560. Original Kegg Entry Arginine and proline metabolism - Homo sapiens (human)
- MLIF: symbol qual_MLIF; KEGG C18287. Original Kegg Entry MLIF All given names: Monocyte locomotion inhibitory factor MLIF
- undefined: symbol qual_undefined; KEGG hsa:7097; KEGG hsa:7099; KEGG hsa:929. Original Kegg Entry This species is a group, consisting of 2 components: TLR CD14

Logical rules
- PRKC: 
   inputs: PLCB (activates)
- PRK: 
   inputs: ADCY1 (activates)
- IL1R: 
   inputs: IL1B (activates)
- RELA: 
   inputs: IL1R (activates)
- Ca2+: 
   inputs: GalNAc (activates)
- RELA: 
   inputs: undefined (activates)
- PIK3: 
   inputs: ITG (activates)
- H2O2: 
   inputs: PIK3 (activates)
- CTSG: 
   inputs: SERPINB (inhibits)
- PLCB: 
   inputs: GNA (qual_GNA_1) (activates)
- ADCY1: 
   inputs: GNA (qual_GNA) (activates)
- RELA: 
   inputs: HSPB1 (inhibits)